An enzyme class
Reactions measured:
- L-Histidine <-> NH3 + Urocanate
- alpha-Amino acid <-> NH3 + 2,3-Ene acid
- Histidine <-> NH3 + Urocanate
- 4-Fluorohistidine <-> NH3 + 4-Fluorourocanate

EC 4.3.1.3, histidine ammonia-lyase (SABIO-RK enzyme)
Other names: histidinase; L-histidine ammonia-lyase (urocanate-forming); histidase; histidine alpha-deaminase; L-histidine ammonia-lyase
Class: Lyases > Carbon-nitrogen lyases > Ammonia-lyases